presaframycin (cpd34641) in ModelSEED biochemistry

formula C28H35N4O8R, charge 0; SMILES *C(=O)N[C@@H](C)C(=O)NC[C@H]1c2c(cc(C)c(OC)c2O)C[C@H]2[C@@H]3N[C@@H](Cc4c(O)c(C)c(OC)c(O)c43)[C@H](O)N12

MetaCyc CPD-18030

Formed in:
- 2 NADPH + Acyl-alanylglycinyl-SfmB + 2 3O-4-dimethyl-5-OH-L-tyr-SfmC <=> H2O + 2 NADP + 3 ACP + presaframycin (rxn45101)
Consumed in:
- presaframycin <=> saframycin A (rxn46794)